superoxide reductase
Rhea reaction RHEA:21324

Enzyme classification: EC 1.15.1.2, superoxide reductase
Equation: reduced [rubredoxin] + superoxide + 2 H(+) = oxidized [rubredoxin] + H2O2
Left side:
- reduced [rubredoxin]: GENERIC:10302; reactive part Fe(2+) (CHEBI:29033)
- superoxide: CHEBI:18421; formula O2, charge -1; SMILES [O][O-]
- 2 x H(+) [hydron]: CHEBI:15378; formula H, charge 1; SMILES [H+]
Right side:
- oxidized [rubredoxin]: GENERIC:10303; reactive part Fe(3+) (CHEBI:29034)
- H2O2 [hydrogen peroxide]: CHEBI:16240; formula H2O2, charge 0; SMILES OO
Reaction SMILES (left to right): [Fe+2].[O][O-].[H+].[H+]>>[Fe+3].[H]OO[H]
Status: approved, chemically balanced.
Gene Ontology function: GO:0050605 superoxide reductase activity
Cross-references: MetaCyc 1.15.1.2-RXN; KEGG R05743

Enzymes curated in Swiss-Prot (14 proteins, 14 organisms):
- Clostridium acetobutylicum (strain ATCC 824 / DSM 792 / JCM 1419 / IAM 19013 / LMG 5710 / NBRC 13948 / NRRL B-527 / VKM B-1787 / 2291 / W): dfx, Desulfoferrodoxin (Q97GB9; experimental; PMID:18005665, PMID:19124587)
- Desulfarculus baarsii (strain ATCC 33931 / DSM 2075 / LMG 7858 / VKM B-1802 / 2st14): dfx, Desulfoferrodoxin (Q46495; experimental; PMID:10617593)
- Pyrococcus furiosus (strain ATCC 43587 / DSM 3638 / JCM 8422 / Vc1): sorA, Superoxide reductase (P82385; experimental; PMID:10514376)
- Archaeoglobus fulgidus (strain ATCC 49558 / DSM 4304 / JCM 9628 / NBRC 100126 / VC-16): AF_0344, Putative superoxide reductase (O29903; by similarity)
- Desulfovibrio desulfuricans (strain ATCC 27774 / DSM 6949 / MB): dfx, Desulfoferrodoxin (P22076; by similarity)
- Methanocaldococcus jannaschii (strain ATCC 43067 / DSM 2661 / JAL-1 / JCM 10045 / NBRC 100440) (Methanococcus jannaschii): MJ0741, Putative superoxide reductase (Q58151; by similarity)
- Nitratidesulfovibrio vulgaris (strain ATCC 29579 / DSM 644 / CCUG 34227 / NCIMB 8303 / VKM B-1760 / Hildenborough) (Desulfovibrio vulgaris): dfx, Desulfoferrodoxin (P20418; by similarity)
- Nitratidesulfovibrio vulgaris (strain DSM 19637 / Miyazaki F) (Desulfovibrio vulgaris): dfx, Desulfoferrodoxin (P48345; by similarity)
- Oleidesulfovibrio alaskensis (strain ATCC BAA-1058 / DSM 17464 / G20) (Desulfovibrio alaskensis): dfx, Desulfoferrodoxin (Q30WF9; by similarity)
- Pyrococcus abyssi (strain GE5 / Orsay): sorA, Superoxide reductase (Q9V098; by similarity)
- Pyrococcus horikoshii (strain ATCC 700860 / DSM 12428 / JCM 9974 / NBRC 100139 / OT-3): sorA, Superoxide reductase (O58810; by similarity)
- Syntrophotalea carbinolica (strain DSM 2380 / NBRC 103641 / GraBd1) (Pelobacter carbinolicus): dfx, Desulfoferrodoxin (Q3A221; by similarity)
- Thermococcus kodakarensis (strain ATCC BAA-918 / JCM 12380 / KOD1) (Pyrococcus kodakaraensis (strain KOD1)): sorA, Superoxide reductase (Q5JF09; by similarity)
- Thermotoga maritima (strain ATCC 43589 / DSM 3109 / JCM 10099 / NBRC 100826 / MSB8): TM_0658, Putative superoxide reductase (Q9WZC6; by similarity)

Literature: PMID:11069658, PMID:10617593, PMID:10514376, PMID:10704199
